Organism: Homo sapiens
General function: Involved in Rho guanyl-nucleotide exchange factor activity
Specific function: Acts as guanine nucleotide exchange factor (GEF) for RhoA GTPases
Domains: RhoGEF (PF00621)

## Associated metabolites
Guanosine triphosphate; Guanosine diphosphate; Guanosine monophosphate

## Gene Ontology
Component: cell part; intracellular
Function: rho guanyl-nucleotide exchange factor activity; ras guanyl-nucleotide exchange factor activity; small gtpase regulator activity; gtpase regulator activity; nucleoside-triphosphatase regulator activity; enzyme regulator activity
Process: regulation of rho protein signal transduction; regulation of ras protein signal transduction; biological regulation; regulation of small gtpase mediated signal transduction; regulation of signal transduction; regulation of cell communication; regulation of biological process; regulation of cellular process

## References
PMID 14702039, PMID 15489334, PMID 18187866, PMID 9205841, PMID 11559528, PMID 12071859

Protein: Rho guanine nucleotide exchange factor 17 (gene ARHGEF17, UniProt Q96PE2, HMDBP11505, locus 11q13.4); also called 164 kDa Rho-specific guanine-nucleotide exchange factor, Tumor endothelial marker 4, p164-RhoGEF, p164RhoGEF